A biochemical reaction

[Equation]
3-beta-D-Galactosyl-sn-glycerol + 2 Fatty acid <=> 1,2-Diacyl-3-beta-D-galactosyl-sn-glycerol + 2 H2O

[Compounds]
  H2O (C00001, H2O)
  Fatty acid (C00162, CHO2R)
  1,2-Diacyl-3-beta-D-galactosyl-sn-glycerol (C03692, C11H16O10R2)
  3-beta-D-Galactosyl-sn-glycerol (C05401, C9H18O8)

[Substrate-product pairs]
  Fatty acid / 1,2-Diacyl-3-beta-D-galactosyl-sn-glycerol (RC00020)
  Fatty acid / 1,2-Diacyl-3-beta-D-galactosyl-sn-glycerol (RC00094)
  1,2-Diacyl-3-beta-D-galactosyl-sn-glycerol / 3-beta-D-Galactosyl-sn-glycerol (RC00495)

[Pathways]
  Glycerolipid metabolism (map00561)

This reaction is 1,2-diacyl-3-beta-D-galactosyl-sn-glycerol acylhydrolase.
KEGG reaction R04471

[Enzymes]
  galactolipase (EC 3.1.1.26)

[Comment]
  two-step reaction
